MNXR100763: Hypothetical enyme

Reaction: pyridoxamine 5'-phosphate + H2O = pyridoxamine + phosphate
Mass and charge balanced.
EC numbers: 3.1.3.74 (pyridoxal phosphatase)

The same reaction in each source database:
- BiGG HYPOE (Hypothetical enyme): Phosphate + Pyridoxamine = H2O H2O + Pyridoxamine 5'-phosphate
- KEGG R02494 (pyridoxamine-5'-phosphate phosphohydrolase): Pyridoxamine + Orthophosphate <=> Pyridoxamine phosphate + H2O
- MetaCyc RXN-14046: pyridoxamine 5'-phosphate + H2O => pyridoxamine + phosphate
- Rhea 25135: pyridoxamine + phosphate = pyridoxamine 5'-phosphate + H2O
- SABIO-RK 2424: Phosphate + Pyridoxamine = H2O + Pyridoxamine phosphate
- ModelSEED rxn01808 (pyridoxamine-5'-phosphate phosphohydrolase; R02494; hypothetical enyme): Phosphate + PM = H2O + Pyridoxamine phosphate
- VMH HYPOE: Water + Pyridoxamine 5-phosphate => hydrogenphosphate + Pyridoxamine
